A drug

Properties:
  Formula: (C16H18N2O5S)2. C16H20N2
  Exact mass: 940.3499
  Mol weight: 941.13

Efficacy:
  Antibacterial, Cell wall biosynthesis inhibitor

Targets:
  penicillin binding protein

Pathways of the targets:
  Peptidoglycan biosynthesis (ko00550)

Interactions:
  Drug interaction

Class:
  Antibacterial
  DG01710  beta-Lactam antibiotic
  DG01713  Penicillin skeleton group
  DG01480  Penicillin
  DG01778  beta-Lactamase sensitive penicillin

The drug described above: Penicillin V benzathine (USP)
KEGG drug D02405

Classification:
  Anatomical Therapeutic Chemical (ATC) classification > J ANTIINFECTIVES FOR SYSTEMIC USE > J01 ANTIBACTERIALS FOR SYSTEMIC USE > J01C BETA-LACTAM ANTIBACTERIALS, PENICILLINS > J01CE Beta-lactamase sensitive penicillins > J01CE02 Phenoxymethylpenicillin
  Drug groups > Antibacterial > DG01710  beta-Lactam antibiotic > DG01713  Penicillin skeleton group > DG01480  Penicillin > DG00535  Phenoxymethylpenicillin
  Drug groups > Antibacterial > DG01778  beta-Lactamase sensitive penicillin > DG00535  Phenoxymethylpenicillin
  Antimicrobials > Antibacterials > Cell wall biosynthesis inhibitor, beta-lactam > beta-Lactamase sensitive penicillin

Comment:
  ATC code: J01CE02
  Chemical structure group: DG00535
  Product (DG00535): D00497<US>

Cross-references:
  CAS: 5928-84-7
  PubChem: 7849463
  ChEBI: 31973
  LigandBox: D02405
  NIKKAJI: J231.185B
